Target: C11orf54
Organism: Homo sapiens
Identifier: Q9H0W9
Protein name: Beta-keto L-gulonate decarboxylase

Regulation collected from pathway and interaction resources:
- AR (Androgen receptor) regulates transcription of C11orf54 [HTRIdb; PMID 20610535]
- Binding partners, no direction known: TRIP13 [HPRD, HuRI, IntAct; PMID 16189514, 19060904]; VAC14 [HuRI, IntAct; PMID 25416956, 29892012]

Intercellular roles and location: intracellular